Curated chemical-gene interactions, Comparative Toxicogenomics Database
Organism: Mus musculus

Effects on cell and tissue processes:
- the compound results in decreased platelet formation, in Blood Platelets (PMID 32619556)

Compound: FV-429 compound (MeSH C569690)
